Organism: Methanococcus maripaludis (strain C7 / ATCC BAA-1331)

Sub-pathway: 5,10-methenyl-5,6,7,8-tetrahydromethanopterin from CO(2)
Step 3 of 3: Methenyltetrahydromethanopterin cyclohydrolase, gene mch (MmarC7_0438), UniProt A6VGD1, EC 3.5.4.27
  5,10-methenyl-5,6,7,8-tetrahydromethanopterin + H2O = N(5)-formyl-5,6,7,8-tetrahydromethanopterin + H(+) [RHEA:19053]
  Location: Cytoplasm
  Function: Catalyzes the reversible interconversion of 5-formyl-H(4)MPT to methenyl-H(4)MPT(+).
  Evidence for the pathway: by sequence model

Sub-pathway: 5,10-methylene-5,6,7,8-tetrahydromethanopterin from 5,10-methenyl-5,6,7,8-tetrahydromethanopterin (coenzyme F420 route)
Step 1 of 1: F420-dependent methylenetetrahydromethanopterin dehydrogenase, gene mtd (MmarC7_1368), UniProt A6VJ05, EC 1.5.98.1
  5,10-methylenetetrahydromethanopterin + oxidized coenzyme F420-(gamma-L-Glu)(n) + 2 H(+) = 5,10-methenyl-5,6,7,8-tetrahydromethanopterin + reduced coenzyme F420-(gamma-L-Glu)(n) [RHEA:16721]
  Function: Catalyzes the reversible reduction of methenyl-H(4)MPT(+) to methylene-H(4)MPT.
  Evidence for the pathway: by sequence model

Sub-pathway: 5,10-methylene-5,6,7,8-tetrahydromethanopterin from 5,10-methenyl-5,6,7,8-tetrahydromethanopterin (hydrogen route)
Step 1 of 1: 5,10-methenyltetrahydromethanopterin hydrogenase, gene hmd (MmarC7_1126), UniProt A6VIB6, EC 1.12.98.2
  5,10-methenyl-5,6,7,8-tetrahydromethanopterin + H2 = 5,10-methylenetetrahydromethanopterin + H(+) [RHEA:20017]
  Evidence for the pathway: by sequence model

Sub-pathway: methyl-coenzyme M from 5,10-methylene-5,6,7,8-tetrahydromethanopterin
Step 2 of 2: Tetrahydromethanopterin S-methyltransferase subunit A, gene mtrA (MmarC7_0811), UniProt A6VHF2, EC 7.2.1.4
  5-methyl-5,6,7,8-tetrahydromethanopterin + coenzyme M + 2 Na(+)(in) = 5,6,7,8-tetrahydromethanopterin + methyl-coenzyme M + 2 Na(+)(out) [RHEA:53492]
  Cofactors: 5-hydroxybenzimidazolylcob(I)amide
  Location: Cell membrane; Single-pass membrane protein
  Evidence for the pathway: by sequence model
Step 2 of 2: Tetrahydromethanopterin S-methyltransferase subunit B, gene mtrB (MmarC7_0810), UniProt A6VHF1, EC 7.2.1.4
  5-methyl-5,6,7,8-tetrahydromethanopterin + coenzyme M + 2 Na(+)(in) = 5,6,7,8-tetrahydromethanopterin + methyl-coenzyme M + 2 Na(+)(out) [RHEA:53492]
  Location: Cell membrane; Single-pass membrane protein
  Function: Part of a complex that catalyzes the formation of methyl-coenzyme M and tetrahydromethanopterin from coenzyme M and methyl-tetrahydromethanopterin. This is an energy-conserving, sodium-ion translocating step.
  Evidence for the pathway: by sequence model
Step 2 of 2: Tetrahydromethanopterin S-methyltransferase subunit C, gene mtrC (MmarC7_0809), UniProt A6VHF0, EC 7.2.1.4
  5-methyl-5,6,7,8-tetrahydromethanopterin + coenzyme M + 2 Na(+)(in) = 5,6,7,8-tetrahydromethanopterin + methyl-coenzyme M + 2 Na(+)(out) [RHEA:53492]
  Location: Cell membrane; Multi-pass membrane protein
  Evidence for the pathway: by sequence model
Step 2 of 2: Tetrahydromethanopterin S-methyltransferase subunit E, gene mtrE (MmarC7_0807), UniProt A6VHE8, EC 7.2.1.4
  5-methyl-5,6,7,8-tetrahydromethanopterin + coenzyme M + 2 Na(+)(in) = 5,6,7,8-tetrahydromethanopterin + methyl-coenzyme M + 2 Na(+)(out) [RHEA:53492]
  Location: Cell membrane; Multi-pass membrane protein
  Function: Part of a complex that catalyzes the formation of methyl-coenzyme M and tetrahydromethanopterin from coenzyme M and methyl-tetrahydromethanopterin. This is an energy-conserving, sodium-ion translocating step.
  Evidence for the pathway: by sequence model

Pathway: methanogenesis from CO(2) (one-carbon metabolism) in Methanococcus maripaludis (strain C7 / ATCC BAA-1331).
